MNXR191808: tripeptide (LalaDgluMdap) transport via ABC system (periplasm)

Reaction: L-alanine-D-glutamate-meso-2,6-diaminoheptanedioate (MNXM1107672) [side 1] + H(+) (MNXM1) [side 1] + ADP (MNXM40333) [side 1] + phosphate (MNXM9) [side 1] = L-alanine-D-glutamate-meso-2,6-diaminoheptanedioate (MNXM1107672) [side 2] + ATP (MNXM3) [side 1] + H2O (WATER) [side 1]
Mass and charge balanced. Transport between compartments.
Compounds:
- L-alanine-D-glutamate-meso-2,6-diaminoheptanedioate (MNXM1107672; seedM:cpd15386)
- H(+) (MNXM1; mnx:PROTON), H, charge 1, SMILES [H+]
- ADP (MNXM40333; chebi:456216), C10H12N5O10P2, charge -3, SMILES NC1=NC=NC2=C1N=CN2[C@@H]1O[C@H](COP(=O)([O-])OP(=O)([O-])[O-])[C@@H](O)[C@H]1O
- phosphate (MNXM9; chebi:43474), HO4P, charge -2, SMILES [H]OP(=O)([O-])[O-]
- ATP (MNXM3; chebi:30616), C10H12N5O13P3, charge -4, SMILES NC1=NC=NC2=C1N=CN2[C@@H]1O[C@H](COP(=O)([O-])OP(=O)([O-])OP(=O)([O-])[O-])[C@@H](O)[C@H]1O
- H2O (WATER; mnx:WATER), H2O, charge 0, SMILES [H]O[H]

The same reaction in each source database:
- ModelSEED rxn08003 (tripeptide (LalaDgluMdap) transport via ABC system (periplasm); 3PEPTabcpp; tripeptide (LalaDgluMdap) transport via ABC system): H2O [inside] + ATP [inside] + L-alanine-D-glutamate-meso-2,6-diaminoheptanedioate [outside] = ADP [inside] + Phosphate [inside] + H+ [inside] + L-alanine-D-glutamate-meso-2,6-diaminoheptanedioate [inside]
